Pathway: pectin degradation
Organism: Escherichia coli O7:K1 (strain IAI39 / ExPEC)

Class: Glycan metabolism

Sub-pathway: 2-dehydro-3-deoxy-D-gluconate from pectin
Step 4 of 5: 4-deoxy-L-threo-5-hexosulose-uronate ketol-isomerase, gene kduI (ECIAI39_3263), UniProt B7NVY9, EC 5.3.1.17
  5-dehydro-4-deoxy-D-glucuronate = 3-deoxy-D-glycero-2,5-hexodiulosonate [RHEA:23896]
  Cofactors: Zn(2+)
  Evidence for the pathway: by sequence model
